Organism: Homo sapiens

Steps in order:

Step 1. ADORA2B binds Ade-Rib
Inputs: Ade-Rib [extracellular region] + ADORA2B [plasma membrane]
Outputs: ADORA2B:Ade-Rib [plasma membrane]
Adenosine receptors A2a and A2b (ADORA2A and ADORA2B) bind extracellular adenosine (Ado-Rib) and are believed to play a role in regulating myocardial oxygen consumption and coronary blood flow (Peterfreund 1996). The A2A receptor is responsible for regulating myocardial blood flow by vasodilation of the coronary arteries, which increases blood flow to the myocardium, but may lead to hypotension. Just as in A1 receptors, this normally serves as a protective mechanism. A2B receptor work (Pierce KD et al, 1992) has lagged behind research in the other adenosine receptors.
Both ADORA receptors mediate their actions by coupling with the G protein alpha s subunit which activates adenylyl cyclase and increases intracellular cAMP concentrations. In surfactant physiology, the receptor:adenosine complex positively regulates surfactant export from lamellar bodies. (Cooper JA et al, 1995; Linden J et al, 1999). Adenosine deaminase (CECR1, ADA2) degrades extracellular adenosine (Ade-Rib), reducing or neutralising the positive regulatory effect of adenosine in surfactant export.
Where:
  Ade-Rib = adenosine
  ADORA2B:Ade-Rib = complex of Ade-Rib, ADORA2B
PMID: 8527267, 8522976, 1325798, 10496952
Followed by: step 2

Step 2. ADORA2B:Ade-Rib binds heterometric G-protein Gs
Inputs: Heterotrimeric G-protein Gs (inactive) + ADORA2B:Ade-Rib
Outputs: Ade-Rib:ADORA2B:Heterotrimeric G-protein Gs:GDP
Compartment: plasma membrane
The role of the guanine nucleotide-binding protein G alpha-s subunit (G alpha-s) (Kozasa T et al, 1988) is to activate adenylate cyclase, which, in turn, produces cAMP, which, in turn, activates cAMP-dependent protein kinase.
Where:
  Heterotrimeric G-protein Gs (inactive) = complex of G alpha (s):GDP, G-protein beta-gamma complex
  G alpha (s):GDP = complex of GNAS, GDP
  GNAS = any of GNAS2, GNAS1
  G-protein beta-gamma complex = complex of G-protein gamma subunit, GNB
  G-protein gamma subunit = any of GNG2, GNG3, GNG4, GNG5, GNG7, GNG8, GNGT2, GNG10, GNG11, GNG12, GNG13, GNGT1
  GNB = any of GNB1, GNB2, GNB3, GNB4, GNB5
  Ade-Rib:ADORA2B:Heterotrimeric G-protein Gs:GDP = complex of Heterotrimeric G-protein Gs (inactive), ADORA2B:Ade-Rib
PMID: 12036966
Follows, from another pathway: IP receptor can bind prostacyclin; AVP(20-28) binds AVPR2; GLP1R binds GLP1; Glucagon binds to Glucagon receptor; ADORA2A,B bind Ade-Rib; Neuropeptide S receptor binds neuropeptide S; Relaxin receptor 1 binds relaxin 2 and 3; Relaxin receptor 2 binds relaxin 2 and INSL3; ADRB1 bind ADR,NAd; DRD1,5 bind DA; HRH2 binds hist; 5-HT4, 6 and 7 receptors can bind serotonin; Trace amine-associated receptors can bind trace amines; Follicle-stimulating hormone receptor can bind FSH; Luteinizing hormone receptor can bind LH; TSHR binds TSH/Thyrostimulin; G-protein coupled bile acid receptor binds lithocholic acid; Zinc is an agonist of GPR39; CALCA(83-119) binds CALCR; AMY1-3 bind IAPP(34-70); CGRP receptor can bind calcitonin gene-related peptides; The adrenomedullin receptor can bind adrenomedullin and intermedin; CRHR1,CRHR2-1 binds CRH,UCN; GIP receptor binds gastric inhibitory peptide; Glucagon-like receptor 2 binds GLP2; GHRH receptor binds GHRH; VIP receptors bind VIP; The PACAP receptor binds PACAP; Secretin receptor binds secretin; Parathyroid hormone receptor can bind parathyroid hormone
Followed by: step 3

Step 3. ADORA2B (in Ade-Rib:ADORA2B:Heterotrimeric G-protein Gs) exchanges GDP for GTP on Gs
Inputs: GTP [cytosol] + Ade-Rib:ADORA2B:Heterotrimeric G-protein Gs:GDP [plasma membrane]
Outputs: GDP [cytosol] + ADORA2B:Ade-Rib:Heterotrimeric G-protein Gs:GTP [plasma membrane]
Catalysed by: Ade-Rib:ADORA2B:Heterotrimeric G-protein Gs:GDP [plasma membrane], guanyl-nucleotide exchange factor activity (active unit: ADORA2B:Ade-Rib)
The liganded receptor undergoes a conformational change, generating a signal that is propagated in a manner that is not completely understood to the G-protein. This stimulates the exchange of GDP for GTP in the G-protein alpha subunit, activating the G-protein.
This event is negatively regulated by some Activators of G protein signaling (AGS) proteins, a class of proteins identified in yeast functional screens for proteins able to activate G protein signaling in the absence of a G protein–coupled receptor (GPCR) (Cismowski et al. 1999, Takesono et al. 1999). AGS proteins contain G protein regulatory (GPR) motifs (also referred to as the GoLoco motif) that bind and stabilize the Galpha subunit in its GDP-bound conformation (Mochizuki et al. 1996, Peterson et al. 2000, Cao et al. 2004, Blumer & Lanier 2014). Some RGS proteins similarly bind to Galpha preventing the exchange of GDP for GTP (Soundararajan et al. 2008).
Where:
  ADORA2B:Ade-Rib:Heterotrimeric G-protein Gs:GTP = complex of Heterotrimeric G-protein Gs (active), ADORA2B:Ade-Rib
  Heterotrimeric G-protein Gs (active) = complex of Gs:GTP, G-protein beta-gamma complex
  Gs:GTP = complex of GTP, GNAS
PMID: 12860983, 12106601, 15096500, 10969064, 12860470, 9651336, 3127824, 10559191, 11024022, 3113327, 3086311, 2553705, 24302560, 18434541, 9032437, 10471929, 8973305
Follows, from another pathway: Liganded Gs-activating GPCRs bind inactive heterotrimeric Gs
Followed by: step 4

Step 4. ADORA2B:Ade-Rib:GsGTP dissociates
Inputs: ADORA2B:Ade-Rib:Heterotrimeric G-protein Gs:GTP [plasma membrane]
Outputs: Ade-Rib [extracellular region] + Gs:GTP [plasma membrane] + ADORA2B [plasma membrane] + G-protein beta-gamma complex [plasma membrane]
The classical view of G-protein signalling is that the G-protein alpha subunit dissociates from the beta:gamma dimer. Activated G alpha (s) and the beta:gamma dimer then participate in separate signaling cascades. Although G protein dissociation has been contested (e.g. Bassi et al. 1996), recent in vivo experiments have demonstrated that dissociation does occur, though possibly not to completion (Lambert 2008).
PMID: 8736705, 18577758
Followed by: step 5

Step 5. G alpha (s) activates adenylate cyclase
Inputs: Gs:GTP + Adenylate cyclase (Mg2+ cofactor)
Outputs: Gs-activated adenylate cyclase
Compartment: plasma membrane
Catalysed by: Gs:GTP, adenylate cyclase activator activity (active unit: GNAS)
G(s)-alpha:GTP binds to inactive adenylate cyclase, causing a conformational transition in adenylate cyclase exposing the catalytic site and activating it.
Where:
  Adenylate cyclase (Mg2+ cofactor) = complex of 2 Mg2+, Adenylate cyclase
  Adenylate cyclase = any of ADCY2, ADCY3, ADCY4, ADCY6, ADCY7, ADCY9, ADCY1, ADCY5, ADCY8
  Gs-activated adenylate cyclase = complex of Gs:GTP, Adenylate cyclase (Mg2+ cofactor)
PMID: 9417641, 12058044
Follows, from another pathway: Dissociation of the Prostacyclin receptor:Gs complex; Heterotrimeric G(s) complex dissociates; Glucagon:GCGR mediates GTP-GDP exchange; ADM:CALCRL:RAMP2:G-alpha(s):GTP:G-beta:G-gamma dissociates; The Ligand:GPCR:Gs complex dissociates
Followed by: step 6
Leads on, in another pathway, to: ATP => 3',5'-cyclic AMP + diphosphate

Step 6. Adenylate cyclase converts ATP to 3',5'-cyclic AMP (cAMP) and pyrophosphate
Inputs: ATP
Outputs: cAMP + PPi
Compartment: cytosol
Catalysed by: Gs-activated adenylate cyclase [plasma membrane], adenylate cyclase activity (EC 4.6.1.1)
Inhibitors (-): G-protein alpha (z):GTP:Adenylate cyclase [plasma membrane] | G-protein alpha (i):GTP:Adenylate cyclase [plasma membrane]
The activation of adenylyl (adenylate) cyclase (AC) results in the production of adenosine-3',5'-monophosphate i.e. cyclic AMP. Humans have 9 genes encoding membrane-associated AC and one encoding a soluble AC. Two of the classes of heterotrimeric G-proteins are named according to their effect on AC; G(s) stimulates all membrane-bound ACs (the s in G(s) denotes AC stimulatory); the G(i) class inhibits some AC isoforms, particularly 5 and 6. Beta-gamma subunits of heterotrimeric G-proteins can also regulate AC. Ca2+/Calmodulin activates some AC isoforms (1, 8 and 3) but is inhibitory to others (5 and 6).
Where:
  cAMP = 3',5'-cyclic AMP(1-)
  G-protein alpha (z):GTP:Adenylate cyclase = complex of Adenylate cyclase (Mg2+ cofactor), G-protein alpha (z):GTP
  G-protein alpha (z):GTP = complex of GTP, GNAZ
  G-protein alpha (i):GTP:Adenylate cyclase = complex of Adenylate cyclase (Mg2+ cofactor), G alpha (i): GTP
  G alpha (i): GTP = complex of GTP, G alpha (i)
  G alpha (i) = any of GNAI3, GNAI1, GNAI2, GNAT3
PMID: 13549488, 14993377
Follows, from another pathway: G alpha (z) inhibits adenylate cyclase
Followed by: step 7
Leads on, in another pathway, to: PDE3B hydrolyses cAMP to AMP; PDE3A hydrolyses cAMP to AMP; cAMP degradation by Phosphodiesterases; PDE4A hydrolyses cAMP to AMP

Step 7. cAMP binds PKA tetramer
Inputs: 4 cAMP + PKA tetramer
Outputs: PKA tetramer:4xcAMP
Compartment: cytosol
Protein kinase A (PKA) regulatory subunit isoforms differ in their tissue specificity and functional characteristics. The isoform activated in response to glucagon signaling is not known.
PKA kinase is a tetramer of two regulatory and two catalytic subunits. The regulatory subunits block the activity of the catalytic subunits.
cAMP binds the regulatory subunits, which leads to dissociation of the tetramer into two active dimers made up of a regulatory and a catalytic subunit.
Where:
  PKA tetramer = complex of 2 PKA regulatory subunit, 2 PRKACA,PRKACB,PRKACG
  PKA regulatory subunit = any of PRKAR1A, PRKAR1B, PRKAR2A, PRKAR2B
  PRKACA,PRKACB,PRKACG = any of PRKACA, PRKACB, PRKACG
  PKA tetramer:4xcAMP = complex of 4 cAMP, PKA tetramer
PMID: 16407073
Follows, from another pathway: ATP => 3',5'-cyclic AMP + diphosphate; Adenylate cyclase produces cAMP
Followed by: step 8

Step 8. cAMP induces dissociation of inactive PKA tetramers
Inputs: PKA tetramer:4xcAMP
Outputs: 2 PRKACA,PRKACB,PRKACG + cAMP:PKA regulatory subunit
Compartment: cytosol
Catalysed by: PKA tetramer:4xcAMP, cAMP binding (active unit: PKA regulatory subunit)
The protein kinase A (PKA) regulatory subunit isoforms differ in their tissue specificity and functional characteristics. The specific isoform activated in response to glucagon signaling is not known. The PKA kinase is a tetramer of two regulatory and two catalytic subunits. The regulatory subunits block the catalytic subunits. Binding of cAMP to the regulatory subunit triggers dissociation of the tetramer into two active dimers made up of a regulatory and a catalytic subunit.
Where:
  cAMP:PKA regulatory subunit = complex of 2 PKA regulatory subunit, 4 cAMP
PMID: 16407073
Followed by: step 9
Leads on, in another pathway, to: hormone-sensitive lipase (HSL) + 2 ATP -> phosphorylated HSL + 2 ADP; Phosphorylation of Aquaporin-2 by Protein Kinase A (PKA); PKA phosphorylates NOS3 (eNOS) on serine-633; Phosphorylation of pChREBP (Thr 653) at Ser(196) by PKA; PKA tetramer:cAMP phosphorylates PF2K-Pase

Step 9. PKA catalytic subunit translocates to the nucleus
Inputs: PRKACA,PRKACB,PRKACG [cytosol]
Outputs: PKA catalytic subunits [nucleoplasm]
When cAMP level rises, the PKA catalytic subunit (C subunit) released from the holoenzyme enters the nucleus by passive diffusion whereas termination of signaling to the nucleus involves an active mechanism. In the nucleus, the C subunit binds to the heat-stable protein kinase inhibitor (PKI), and this binding not only inactivates the C subunit but also by conformational change unveils a nuclear export signal in PKI which leads to export of the C-PKI complex from the nucleus.
Where:
  PKA catalytic subunits = any of PRKACA, PRKACB, PRKACG
Followed by: step 10
Leads on, in another pathway, to: Phosphorylation of ChREBP at Thr(653) by PKA

Step 10. PKA phosphorylates CREB1
Inputs: ATP + CREB1
Outputs: ADP + p-S133-CREB1
Compartment: nucleoplasm
Catalysed by: PRKACA,(PRKACB,PRKACG,PRKX), protein serine/threonine kinase activity (EC 2.7.11.-)
Protein kinase A (PKA) has two regulatory subunits and two catalytic subunits which are held together to form the holoenzyme and is activated upon binding of cAMP to the regulatory subunits. Once cAMP binds the regulatory subunits, the catalytic subunits are released to carry out phosphorylation of CREB1 at serine residue S133. Only the PKA catalytic subunit alpha, PRKACA, was directly demonstrated to phosphorylate CREB1 at S133, using recombinant mouse and rat proteins, respectively (Gonzalez and Montminy 1989). PKA catalytic subunits beta and gamma (PRKACB and PRKACG) are candidate CREB1 kinases based on indirect evidence and sequence similarity (Nagakura et al. 2002, Liang et al. 2007, James et al. 2009). PRKX is the catalytic subunit of the cAMP dependent protein kinase X, which shares the regulatory subunits and functional properties with the PKA. PRKX is highly expressed in the mouse fetal brain (Li et al. 2005) and is implicated in CREB1 phosphorylation through indirect evidence (Di Pasquale and Stacey 1998, Li et al. 2002).
Where:
  p-S133-CREB1: with O-phospho-L-serine at 133
  PRKACA,(PRKACB,PRKACG,PRKX) = any of PRKACA, PRKACB, PRKACG, PRKX
PMID: 15879576, 17908236, 12150772, 19244110, 2573431, 12082174, 9733829
Follows, from another pathway: Calmodulin-activated adenylate cyclases ADCY1 and ADCY8 generate cAMP
Followed by: step 11
Leads on, in another pathway, to: CREB1 binds IL-10 promoter; Dimerization of p-S133-CREB1

Step 11. CREB binds IL6 promoter
Inputs: IL6 gene + p-S133-CREB1
Outputs: p-S133-CREB1:IL6 gene
Compartment: nucleoplasm
The IL-6 promoter contains several transcription factor-responsive elements (Luo and Zheng 2016). CREB, a classical cAMP-inducible CRE-binding factor interacts with a region of the IL-6 promoter that is known as CRE-like sequence (Dendorfer et al. 1994). Moreover, IL-6 is a pleiotropic cytokine produced by a wide variety of cells including macrophages, T cells, B cells, fibroblasts, and endothelial cells (Yang et al. 2014).
Where:
  p-S133-CREB1:IL6 gene = complex of IL6 gene, p-S133-CREB1
PMID: 8007951, 24519125, 28066415
Followed by: step 12

Step 12. IL6 gene produces IL6 protein
Inputs: IL6 gene [nucleoplasm]
Outputs: IL6 [extracellular region]
Activators (+): p-S133-CREB1:IL6 gene [nucleoplasm]
The gene for IL-6 is located at chromosome 7 whose unit transcription consists of 5 exons and 4 introns. The promoter region contains several transcription start sites with response elements for nuclear factor (NF)-κB, enhancer-binding protein beta (C/EPBβ; formerly NF-IL6), activator protein (AP)-1 (Burger 2013) and CREB transcription factor (Dendorfer et al. 1994). The protein form of human IL-6 is a glycoprotein composed of 184 amino acids with a molecular weight of 21-28 kDa, depending on its degree of glycosylation. It has a 4-helix bundle structure made up of 4 long α-helices arranged in an up-up-down-down topology (Burger 2013).
PMID: 8007951, 24273487

Genes (43): ADCY1, ADCY2, ADCY3, ADCY4, ADCY5, ADCY6, ADCY7, ADCY8, ADCY9, ADORA2B, CREB1, GNAI1, GNAI2, GNAI3, GNAS, GNAT3, GNAZ, GNB1, GNB2, GNB3, GNB4, GNB5, GNG10, GNG11, GNG12, GNG13, GNG2, GNG3, GNG4, GNG5, GNG7, GNG8, GNGT1, GNGT2, IL6, PRKACA, PRKACB, PRKACG, PRKAR1A, PRKAR1B, PRKAR2A, PRKAR2B, PRKX

These steps make up the pathway: ADORA2B mediated anti-inflammatory cytokines production
Reactome R-HSA-9660821; GO: negative regulation of inflammatory response to antigenic stimulus (GO:0002862)

Part of: Anti-inflammatory response favouring Leishmania parasite infection

The natural ligand for adenosine receptor A2B (ADORA2B) is extracellular adenosine (Ad-Rib), formed from the reduction of ATP by ENTDPases. ATP enters the extracellular space in response to parasite infection, tissue injury, apoptosis amongst other stress factors and has chemotactic and excitatory effects (Cekic et al.2016).
The reduction of ATP to Ade Rib is thought to be a regulatory mechanism by which the synthesis of anti inflammatory cytokines is induced. In addition, killing mechanisms are switched off (Figueiredo et al. 2016). Accordingly, increased expression of ADORA2B in monocytes correlates with higher Leishmania donovani parasites loads alongside increment of IL10 production (Vijayamahantesh et al. 2016). Exacerbation of lesion development in L. amazonensis infected mice also correlated with high amounts of Ade Rib (Figueiredo et al. 2016).
PMID: 26922909, 26748211, 27793266